Reaction: diphosphate + syn-copalol = 9alpha-copalyl diphosphate + H2O
Mass and charge balanced.
Compounds:
- diphosphate (MNXM11; chebi:33019), HO7P2, charge -3, SMILES [H]OP(=O)([O-])OP(=O)([O-])[O-]
- syn-copalol (MNXM98985; chebi:76952), C20H34O, charge 0, SMILES C=C1CC[C@H]2C(C)(C)CCC[C@]2(C)[C@@H]1CC/C(C)=C/CO
- 9alpha-copalyl diphosphate (MNXM719; chebi:58622), C20H33O7P2, charge -3, SMILES C=C1CC[C@H]2C(C)(C)CCC[C@]2(C)[C@@H]1CC/C(C)=C/COP(=O)([O-])OP(=O)([O-])[O-]
- H2O (WATER; mnx:WATER), H2O, charge 0, SMILES [H]O[H]

The same reaction in each source database:
- MetaCyc: 9alpha-copalyl diphosphate + H2O => syn-copalol + diphosphate
- Rhea: 9alpha-copalyl diphosphate + H2O = syn-copalol + diphosphate
- ModelSEED: H2O + syn-Copalyl diphosphate = PPi + H+ + syn-copalol

Names: syn-copalol synthase; RXN-12999.c
EC numbers: 4.2.3; 4.2.3.-
Source identifiers: MetaCyc RXN-12999, Rhea 40023, ModelSEED rxn23302
MetaNetX MNXR117845
